Relations of Homo sapiens MASP2 in Comparative Toxicogenomics Database, through Pathway Commons
Gene-to-gene relations here were derived automatically, often by joining two papers through a shared chemical. They need not mean that one gene acts on the other.

MASP2 is affected by CGP 52608 [PMID 28238834]; N-Nitrosopyrrolidine [PMID 32234424]; Rosiglitazone [PMID 25572481]; aflatoxin B1 [PMID 27153756]; aristolochic acid A [PMID 33212167]; benzo[a]pyrene [PMID 27901495]; benzo[e]pyrene [PMID 30157460]; copper(II) sulfate [PMID 19549813]; gold molecular entity [PMID 34973136]; iron dichloride [PMID 35984750]; lead(0) [PMID 31636367]; methapyrilene [PMID 30157460]; urethane [PMID 28818685]; valproic acid [PMID 29154799].
MASP2 is in a complex with RORA.